Regulator: SMARCD2 (SWI/SNF related BAF chromatin remodeling complex subunit D2)
Species: Homo sapiens
Database: CollecTRI2
Regulator class: transcription cofactor
Content: signed links from curated resources and from text mining of abstracts (ExTRI2); counts in brackets are statements of an increase or a decrease

Activated targets (2):
- ATM (ATM serine/threonine kinase): ExTRI2; PMID 28303890
- TP53 (tumor protein p53): ExTRI2; PMID 28303890

Targets with no sign in the literature, given a positive sign by the database's default rules (6):
- CRISP3 (cysteine rich secretory protein 3): ExTRI2; PMID 37712719
- CHI3L1 (chitinase 3 like 1): ExTRI2; PMID 37712719
- APOBEC1 (apolipoprotein B mRNA editing enzyme catalytic subunit 1): ExTRI2; PMID 34198163
- PTX3 (pentraxin 3): ExTRI2; PMID 37712719
- PSMC5 (proteasome 26S subunit, ATPase 5): ExTRI2; PMID 10382302
- LTF (lactotransferrin): ExTRI2; PMID 37712719
